# D-Glutamine and D-glutamate metabolism (PW000769, pae00471)

Organism: Pseudomonas aeruginosa PAO1
Source: PAMDB

## Proteins
Glutamate racemase (murI, PA4662); Glutamate/aspartate periplasmic-binding protein (gltI, PA1342); Glutamate/aspartate transport ATP-binding protein gltL (gltL, PA1339); Glutamate/aspartate transport system permease protein gltJ (gltJ, PA1341); Glutamate/aspartate transport system permease protein gltK (gltK, PA1340); Glutaminase 2 (glsA2, PA1638); Glutamine synthetase (glnA, PA5119); Proton glutamate symport protein (gltP, PA5479); Sodium/glutamate symport carrier protein (gltS, PA3176); UDP-N-acetylmuramate--L-alanine ligase (murC, PA4411); UDP-N-acetylmuramoylalanine--D-glutamate ligase (murD, PA4414)

## Metabolites
ADP; Adenosine tetraphosphate; Adenosine triphosphate; Ammonia; Ammonium; D-Glutamic acid; D-Glutamine; Hydrogen ion; L-Alanine; L-Glutamate; L-Glutamine; Oxoglutaric acid; Phosphate; Pyrrolidonecarboxylic acid; Sodium; UDP-N-Acetylmuraminate; UDP-N-Acetylmuramoyl-L-alanine; UDP-N-Acetylmuramoyl-L-alanyl-D-glutamate; Water; alpha-Ketoglutarate